A KEGG ortholog group

Reactions catalysed
- Glycerol + NAD+ <=> Glycerone + NADH + H+ (R01034)

Pathways
- Glycerolipid metabolism (map00561)
- Metabolic pathways (map01100)
- Biosynthesis of secondary metabolites (map01110)

Functional classification
- Enzymes > 1. Oxidoreductases > 1.1  Acting on the CH-OH group of donors > 1.1.1  With NAD+ or NADP+ as acceptor > 1.1.1.6  this ortholog

This ortholog is glycerol dehydrogenase.
KEGG ortholog K22251
Symbol: golD
EC: 1.1.1.6

Cross-references
- COG: COG1028
- GO: 0008888

References
- Monniot C et al. Novel listerial glycerol dehydrogenase- and phosphoenolpyruvate-dependent dihydroxyacetone kinase system connected to the pentose phosphate pathway. J Bacteriol 194:4972-82 (2012) doi:10.1128/JB.00801-12
